Curated chemical-gene interactions, Comparative Toxicogenomics Database
Organism: Musca domestica

The compound results in increased activity of protein:
- HISCL1 (PMID 27139242)

Compound: Tyramine (MeSH D014439)
